MNXR195028: reaction in the MetaNetX namespace

Reaction: 2-O-Feruloyl glyceride (MNXM1137350) + CoA (MNXM727276) = feruloyl-CoA (MNXM1369394) + glycerol (MNXM89612)
Not balanced or not checked.
EC numbers: 2.3.1

The same reaction in each source database:
- SABIO-RK 15613: Glycerol + Feruloyl-CoA = Coenzyme A + 2-O-Feruloyl glyceride
